Relations of Homo sapiens LPO in Recon X, through Pathway Commons
These relations were computed from reaction records, so a cited paper may support only one of the underlying steps.

LPO catalyses a step that follows the step catalysed by AOC1 [PMID 265188, 348097, 352945, 396883, 3349029, 7040832 and 25 more]; GPX3 [PMID 3619451, 9665099, 10600166, 10753880, 11013238]; GPX6 [PMID 3619451, 9665099, 10600166, 10753880, 11013238]; RPIA [PMID 6403048, 9665099, 10600166, 10753880, 11013238, 12072962 and 2 more]; SLC12A1 [PMID 7629105, 8640224, 10617769, 10753880, 12657561, 12739168]; SLC12A4 [PMID 8663127, 10187864, 10347194, 10600773, 10753880, 12657561 and 2 more]; SLC12A5 [PMID 8663127, 10187864, 10347194, 10600773, 10753880, 12657561 and 2 more]; SLC12A6 [PMID 8663127, 10187864, 10347194, 10600773, 10753880, 12657561 and 2 more]; SLC12A7 [PMID 8663127, 10187864, 10347194, 10600773, 10753880, 12657561 and 2 more]; SLC14A2 [PMID 2490366, 8063771, 8559252, 8806637, 9341168, 10600166 and 6 more]; SLC4A1 [PMID 10753880, 11302728, 12027221, 14722772]; SLC4A10 [PMID 10753880, 14722772]; SLC4A2 [PMID 10753880, 11302728, 12027221, 14722772]; SLC4A8 [PMID 10753880, 14722772]; SLC4A9 [PMID 10753880, 11302728, 12027221, 14722772]; SLC5A1 [PMID 2490366, 8063771, 8559252, 8806637, 9341168, 10600166 and 6 more]; SLC5A5 [PMID 2490366, 8063771, 8559252, 8806637, 9341168, 10600166 and 6 more]; SLC6A5 [PMID 10753880, 12719981]; SLC7A9 [PMID 10753880, 12811560]; SOD3 [PMID 265188, 348097, 352945, 396883, 3349029, 3476950 and 27 more].
LPO catalyses a step that precedes the step catalysed by CLTRN [PMID 10753880, 15632147, 18195088, 18400692, 19184091, 19657969]; GPX3 [PMID 3619451, 9665099, 10600166, 10753880, 11013238]; GPX6 [PMID 3619451, 9665099, 10600166, 10753880, 11013238]; RPIA [PMID 6403048, 9665099, 10600166, 10753880, 11013238, 12072962 and 2 more]; RRM1 [PMID 1324004, 2206910, 10753880, 12719981, 15166008, 16956961 and 2 more]; RRM2 [PMID 1324004, 2206910, 10753880, 12719981, 15166008, 16956961 and 2 more]; RRM2B [PMID 1324004, 2206910, 10753880, 12719981, 15166008, 16956961 and 2 more]; SLC12A1 [PMID 7629105, 8640224, 10617769, 10753880, 12657561, 12739168]; SLC12A3 [PMID 8528245, 8670281, 8812482, 10753880, 12739168]; SLC12A4 [PMID 8663127, 10187864, 10347194, 10600773, 10753880, 12657561 and 2 more]; SLC12A5 [PMID 8663127, 10187864, 10347194, 10600773, 10753880, 12657561 and 2 more]; SLC12A6 [PMID 8663127, 10187864, 10347194, 10600773, 10753880, 12657561 and 2 more]; SLC12A7 [PMID 8663127, 10187864, 10347194, 10600773, 10753880, 12657561 and 2 more]; SLC14A2 [PMID 2490366, 8063771, 8559252, 8806637, 9341168, 10600166 and 6 more]; SLC26A4 [PMID 10753880, 12759755]; SLC4A1 [PMID 10753880, 11302728, 12027221, 14722772]; SLC4A10 [PMID 10753880, 14722772]; SLC4A2 [PMID 10753880, 11302728, 12027221, 14722772]; SLC4A8 [PMID 10753880, 14722772]; SLC4A9 [PMID 10753880, 11302728, 12027221, 14722772]; SLC5A1 [PMID 2490366, 8063771, 8559252, 8806637, 9341168, 10600166 and 6 more]; SLC5A5 [PMID 2490366, 8063771, 8559252, 8806637, 9341168, 10600166 and 6 more]; SLC6A14 [PMID 10753880, 18195088]; SLC6A20 [PMID 10753880, 15632147, 18195088, 18400692, 19184091, 19657969]; SLC6A5 [PMID 10753880, 12719981].
LPO catalyses a step that precedes the step catalysed by SLC6A6 [PMID 1324004, 2206910, 10753880, 12719981, 15166008, 16956961 and 2 more]; SLC7A9 [PMID 10753880, 12811560].
LPO controls consumption of 7,9-dihydro-1H-purine-2,6,8(3H)-trione [PMID 10600166]; alloxan [PMID 10600166]; chloride [PMID 10753880]; cyanate [PMID 11013238]; hydrogen peroxide [PMID 265188, 348097, 352945, 396883, 3349029, 8120219 and 21 more]; hydrogensulfite [PMID 11013238]; hypochlorous acid [PMID 9450756, 10753880]; hypothiocyanous acid [PMID 9665099, 11013238]; nitrite [PMID 9450756]; nitryl chloride [PMID 9450756]; thiocyanate [PMID 265188, 348097, 352945, 396883, 3349029, 8120219 and 19 more]; urea [PMID 10600166].
LPO controls production of 7,9-dihydro-1H-purine-2,6,8(3H)-trione [PMID 10600166]; alloxan [PMID 10600166]; chloride [PMID 10753880]; cyanate [PMID 11013238]; hydrogen peroxide [PMID 9665099, 10600166, 10753880, 11013238]; hydrogensulfite [PMID 11013238]; hypochlorous acid [PMID 9450756, 10753880]; hypothiocyanous acid [PMID 265188, 348097, 352945, 396883, 3349029, 8120219 and 19 more]; nitrite [PMID 9450756]; nitryl chloride [PMID 9450756]; thiocyanate [PMID 9665099, 11013238]; urea [PMID 10600166].